MNXR153758: 11-methyl-3-hydroxy-dodecanoyl-ACP hydro-lyase

Reaction: 11-methyl-3-hydroxy-dodecanoyl-ACP = 11-methyl-trans-dodec-2-enoyl-ACP + H2O
Not balanced or not checked.

The same reaction in each source database:
- BiGG 11MHDOD (11-methyl-3-hydroxy-dodecanoyl-ACP hydro-lyase): H2O H2O + 11-methyl-trans-dodec-2-enoyl-ACP = 11-methyl-3-hydroxy-dodecanoyl-ACP
